Organism: Homo sapiens
Location: Cell membrane; Single-pass type I membrane protein
General function: Involved in calcium ion binding
Specific function: Cadherins are calcium dependent cell adhesion proteins. They preferentially interact with themselves in a homophilic manner in connecting cells; cadherins may thus contribute to the sorting of heterogeneous cell types
Domains: Cadherin (PF00028), Cadherin_C (PF01049)

Associated metabolites:
Calcium

Gene Ontology:
Component: cell part; membrane; plasma membrane
Function: ion binding; cation binding; metal ion binding; binding; calcium ion binding
Process: cellular process; cell adhesion; cell-cell adhesion; homophilic cell adhesion

References:
PMID 12975309, PMID 10995570

Protein: Cadherin-19 (gene CDH19, UniProt Q9H159, HMDBP07511, locus 18q22.1)